Regulon: EutR regulon
Organism: Mesorhizobium sp. BNC1
Source: RegPrecise 3
Regulator type: Transcription factor
Size: 5 genes in 2 operons
Method: comparative genomics reconstruction; positions are relative to the first gene's start codon
Biological process: Ethanolamine utilization
Effector: Ethanolamine
Regulator family: RpiR
Regulator locus tag: Meso_1872
Regulog: EutR - Rhizobiales

Regulated operons:
Operon eutA-eutB-eutX-eutY
  Sites: GGTGAAGAGAATTTTTCAAA at -89 (score 5.4); TCTGAATGATTAATTTCAAA at -47 (score 4.5)
  eutA (Meso_1871): putative N-formylglutamate amidohydrolase family protein
  eutB (Meso_1870): glutamine synthetase family protein
  eutX (Meso_1869): Aldehyde dehydrogenase (EC 1.2.1.3)
  eutY (Meso_1868): Alcohol dehydrogenase (EC 1.1.1.1)
Operon eutR
  Sites: TTTGAAATTAATCATTCAGA at -123 (score 4.5); TTTGAAAAATTCTCTTCACC at -81 (score 5.4)
  eutR (Meso_1872): Transcriptional regulator of ethanolamine utilization, RpiR family
